Organism: Wolbachia sp. subsp. Brugia malayi (strain TRS)

Sub-pathway: (S)-tetrahydrodipicolinate from L-aspartate
Step 4 of 4: 4-hydroxy-tetrahydrodipicolinate reductase, gene dapB (Wbm0177), UniProt Q5GTA6, EC 1.17.1.8
  (S)-2,3,4,5-tetrahydrodipicolinate + NAD(+) + H2O = (2S,4S)-4-hydroxy-2,3,4,5-tetrahydrodipicolinate + NADH + H(+) [RHEA:35323]
  (S)-2,3,4,5-tetrahydrodipicolinate + NADP(+) + H2O = (2S,4S)-4-hydroxy-2,3,4,5-tetrahydrodipicolinate + NADPH + H(+) [RHEA:35331]
  Location: Cytoplasm
  Function: Catalyzes the conversion of 4-hydroxy-tetrahydrodipicolinate (HTPA) to tetrahydrodipicolinate.
  Evidence for the pathway: by sequence model

Sub-pathway: LL-2,6-diaminopimelate from (S)-tetrahydrodipicolinate (succinylase route)
Step 1 of 3: 2,3,4,5-tetrahydropyridine-2,6-dicarboxylate N-succinyltransferase, gene dapD (Wbm0449), UniProt Q5GSI7, EC 2.3.1.117
  (S)-2,3,4,5-tetrahydrodipicolinate + succinyl-CoA + H2O = (S)-2-succinylamino-6-oxoheptanedioate + CoA [RHEA:17325]
  Location: Cytoplasm
  Evidence for the pathway: by sequence model
Step 3 of 3: Succinyl-diaminopimelate desuccinylase, gene dapE (Wbm0568), UniProt Q5GS68, EC 3.5.1.18
  N-succinyl-(2S,6S)-2,6-diaminopimelate + H2O = (2S,6S)-2,6-diaminopimelate + succinate [RHEA:22608]
  Cofactors: Zn(2+), Co(2+)
  Evidence for the pathway: by sequence model

Sub-pathway: DL-2,6-diaminopimelate from LL-2,6-diaminopimelate
Step 1 of 1: Diaminopimelate epimerase, gene dapF (Wbm0518), UniProt Q5GSB8, EC 5.1.1.7
  (2S,6S)-2,6-diaminopimelate = meso-2,6-diaminopimelate [RHEA:15393]
  Location: Cytoplasm
  Function: Catalyzes the stereoinversion of LL-2,6-diaminopimelate (L,L-DAP) to meso-diaminopimelate (meso-DAP), a precursor of L-lysine and an essential component of the bacterial peptidoglycan.
  Evidence for the pathway: by sequence model

Pathway: L-lysine biosynthesis via DAP pathway (amino-acid biosynthesis) in Wolbachia sp. subsp. Brugia malayi (strain TRS).
